EC 6.1.1.18: glutamine--tRNA ligase

Reaction catalysed:
- tRNA(Gln) + L-glutamine + ATP = L-glutaminyl-tRNA(Gln) + AMP + diphosphate
Other names: glutamine translase; glutaminyl-tRNA synthetase
Class: Ligases (EC 6.-.-.-) > Forming carbon-oxygen bonds (EC 6.1.-.-) > Ligases forming aminoacyl-tRNA and related compounds (EC 6.1.1.-)
Rhea reactions: tRNA(Gln) + L-glutamine + ATP = L-glutaminyl-tRNA(Gln) + AMP + diphosphate (RHEA:20121)

Swiss-Prot proteins (154 in 154 organisms):
- Actinobacillus succinogenes (strain ATCC 55618 / DSM 22257 / CCUG 43843 / 130Z): glnS (A6VP11)
- Aliivibrio fischeri (strain ATCC 700601 / ES114) (Vibrio fischeri): glnS (Q5E6P2)
- Aliivibrio fischeri (strain MJ11) (Vibrio fischeri): glnS (B5FC12)
- Aliivibrio salmonicida (strain LFI1238) (Vibrio salmonicida (strain LFI1238)): glnS (B6EHL7)
- Alteromonas mediterranea (strain DSM 17117 / CIP 110805 / LMG 28347 / Deep ecotype): glnS (B4RYH7)
- Arabidopsis thaliana (Mouse-ear cress): OVA9 (Q8W4F3)
- Azotobacter vinelandii (strain DJ / ATCC BAA-1303): glnS (C1DHE5)
- Bordetella avium (strain 197N): glnS (Q2KVX0)
- Bordetella bronchiseptica (strain ATCC BAA-588 / NCTC 13252 / RB50) (Alcaligenes bronchisepticus): glnS (Q7WGA6)
- Bordetella parapertussis (strain 12822 / ATCC BAA-587 / NCTC 13253): glnS (Q7W4T0)
- Bordetella pertussis (strain Tohama I / ATCC BAA-589 / NCTC 13251): glnS (Q7VU94)
- Bos taurus (Bovine): QARS1 (Q3MHH4)
- Bradyrhizobium diazoefficiens (strain JCM 10833 / BCRC 13528 / IAM 13628 / NBRC 14792 / USDA 110): glnS (Q89KR6)
- Buchnera aphidicola subsp. Acyrthosiphon pisum (strain 5A): glnS (B8D9J3)
- Buchnera aphidicola subsp. Acyrthosiphon pisum (strain APS) (Acyrthosiphon pisum symbiotic bacterium): glnS (P57490)
- Buchnera aphidicola subsp. Acyrthosiphon pisum (strain Tuc7): glnS (B8D7U5)
- Buchnera aphidicola subsp. Baizongia pistaciae (strain Bp): glnS (Q89AD4)
- Buchnera aphidicola subsp. Schizaphis graminum (strain Sg): glnS (Q8K9E1)
- Caenorhabditis elegans: qars-1 (O62431)
- Chromobacterium violaceum (strain ATCC 12472 / DSM 30191 / JCM 1249 / CCUG 213 / NBRC 12614 / NCIMB 9131 / NCTC 9757 / MK): glnS (Q7NX86)
- Citrobacter koseri (strain ATCC BAA-895 / CDC 4225-83 / SGSC4696): glnS (A8AJD6)
- Clostridioides difficile (strain 630) (Peptoclostridium difficile): glnS (Q188C8)
- Clostridium kluyveri (strain ATCC 8527 / DSM 555 / NBRC 12016 / NCIMB 10680 / K1): glnS (A5N6Y3)
- Clostridium perfringens (strain 13 / Type A): glnS (Q8XMP3)
- Clostridium perfringens (strain ATCC 13124 / DSM 756 / JCM 1290 / NCIMB 6125 / NCTC 8237 / Type A): glnS (Q0TTG1)
- Clostridium perfringens (strain SM101 / Type A): glnS (Q0SVB1)
- Colwellia psychrerythraea (strain 34H / ATCC BAA-681) (Vibrio psychroerythus): glnS (Q47Z40)
- Cronobacter sakazakii (strain ATCC BAA-894) (Enterobacter sakazakii): glnS (A7MQT2)
- Cupriavidus metallidurans (strain ATCC 43123 / DSM 2839 / NBRC 102507 / CH34) (Ralstonia metallidurans): glnS (Q1LQ72)
- Cupriavidus necator (strain ATCC 17699 / DSM 428 / KCTC 22496 / NCIMB 10442 / H16 / Stanier 337) (Ralstonia eutropha): glnS (Q0K808)
- Cupriavidus taiwanensis (strain DSM 17343 / BCRC 17206 / CCUG 44338 / CIP 107171 / LMG 19424 / R1) (Ralstonia taiwanensis (strain LMG 19424)): glnS (B3R5N3)
- Deinococcus radiodurans (strain ATCC 13939 / DSM 20539 / JCM 16871 / CCUG 27074 / LMG 4051 / NBRC 15346 / NCIMB 9279 / VKM B-1422 / R1): glnS (P56926)
- Dictyostelium discoideum (Social amoeba): glnS (P14325)
- Drosophila melanogaster (Fruit fly): GlnRS (Q9Y105)
- Ectopseudomonas mendocina (strain ymp) (Pseudomonas mendocina): glnS (A4XVG2)
- Edwardsiella ictaluri (strain 93-146): glnS (C5BGA4)
- Encephalitozoon cuniculi (strain GB-M1) (Microsporidian parasite): ECU10_1460 (Q8SR10)
- Enterobacter sp. (strain 638): glnS (A4W846)
- Enterocytozoon bieneusi (strain H348) (Microsporidian parasite): EBI_22570 (A9CSU5)
- Erwinia tasmaniensis (strain DSM 17950 / CFBP 7177 / CIP 109463 / NCPPB 4357 / Et1/99): glnS (B2VBN3)
- Escherichia coli (strain 55989 / EAEC): glnS (B7L9L7)
- Escherichia coli (strain ATCC 8739 / DSM 1576 / NBRC 3972 / NCIMB 8545 / WDCM 00012 / Crooks): glnS (B1IY48)
- Escherichia coli (strain K12 / DH10B): glnS (B1X6L3)
- Escherichia coli (strain K12 / MC4100 / BW2952): glnS (C4ZWF6)
- Escherichia coli (strain K12): glnS (P00962)
- Escherichia coli (strain SE11): glnS (B6HYN9)
- Escherichia coli (strain SMS-3-5 / SECEC): glnS (B1LLC4)
- Escherichia coli (strain UTI89 / UPEC): glnS (Q1REN7)
- Escherichia coli O127:H6 (strain E2348/69 / EPEC): glnS (B7UKW1)
- Escherichia coli O139:H28 (strain E24377A / ETEC): glnS (A7ZJ63)
- Escherichia coli O157:H7: glnS (Q8X9H8)
- Escherichia coli O157:H7 (strain EC4115 / EHEC): glnS (B5YQM4)
- Escherichia coli O17:K52:H18 (strain UMN026 / ExPEC): glnS (B7N9S6)
- Escherichia coli O1:K1 / APEC: glnS (A1A8U7)
- Escherichia coli O45:K1 (strain S88 / ExPEC): glnS (B7MFU7)
- Escherichia coli O6:H1 (strain CFT073 / ATCC 700928 / UPEC): glnS (Q8FJW4)
- Escherichia coli O6:K15:H31 (strain 536 / UPEC): glnS (Q0TK03)
- Escherichia coli O7:K1 (strain IAI39 / ExPEC): glnS (B7NMN1)
- Escherichia coli O8 (strain IAI1): glnS (B7M5J8)
- Escherichia coli O81 (strain ED1a): glnS (B7MPI5)
- Escherichia coli O9:H4 (strain HS): glnS (A7ZXU0)
- Escherichia fergusonii (strain ATCC 35469 / DSM 13698 / CCUG 18766 / IAM 14443 / JCM 21226 / LMG 7866 / NBRC 102419 / NCTC 12128 / CDC 0568-73): glnS (B7LKT3)
- Haemophilus ducreyi (strain 35000HP / ATCC 700724): glnS (Q7VLM3)
- Haemophilus influenzae (strain 86-028NP): glnS (Q4QK64)
- Haemophilus influenzae (strain ATCC 51907 / DSM 11121 / KW20 / Rd): glnS (P43831)
- Hamiltonella defensa subsp. Acyrthosiphon pisum (strain 5AT): glnS (C4K4J9)
- Homo sapiens (Human): QARS1 (P47897)
- Hypocrea virens (strain Gv29-8 / FGSC 10586) (Gliocladium virens) (Trichoderma virens): virJ (G9N4A3)
- Idiomarina loihiensis (strain ATCC BAA-735 / DSM 15497 / L2-TR): glnS (Q5QXQ2)
- Klebsiella pneumoniae subsp. pneumoniae (strain ATCC 700721 / MGH 78578): glnS (A6T6C3)
- Klebsiella variicola (strain 342) (Klebsiella pneumoniae): glnS (B5XZG7)
- Lupinus luteus (European yellow lupine): P52780
- Mus musculus (Mouse): Qars1 (Q8BML9)
- Neisseria gonorrhoeae (strain ATCC 700825 / FA 1090): glnS (Q5F7G0)
- Neisseria meningitidis serogroup A / serotype 4A (strain DSM 15465 / Z2491): glnS (P57000)
- Neisseria meningitidis serogroup B (strain ATCC BAA-335 / MC58): glnS (P56927)
- Nitrobacter hamburgensis (strain DSM 10229 / NCIMB 13809 / X14): glnS (Q1QMM1)
- Nitrobacter winogradskyi (strain ATCC 25391 / DSM 10237 / CIP 104748 / NCIMB 11846 / Nb-255): glnS (Q3SRI8)
- Nitrosomonas europaea (strain ATCC 19718 / CIP 103999 / KCTC 2705 / NBRC 14298): glnS1 (Q81ZS7)
- Pasteurella multocida (strain Pm70): glnS (P57847)
- Pectobacterium atrosepticum (strain SCRI 1043 / ATCC BAA-672) (Erwinia carotovora subsp. atroseptica): glnS (Q6D7J7)
- Pectobacterium carotovorum subsp. carotovorum (strain PC1): glnS (C6DBY6)
- Photobacterium profundum (strain SS9): glnS (Q6LTD1)
- Photorhabdus laumondii subsp. laumondii (strain DSM 15139 / CIP 105565 / TT01) (Photorhabdus luminescens subsp. laumondii): glnS (Q7N743)
- Polynucleobacter asymbioticus (strain DSM 18221 / CIP 109841 / QLW-P1DMWA-1) (Polynucleobacter necessarius subsp. asymbioticus): glnS (A4SZM1)
- Polynucleobacter necessarius subsp. necessarius (strain STIR1): glnS (B1XW11)
- Proteus mirabilis (strain HI4320): glnS (B4EV71)
- Pseudoalteromonas atlantica (strain T6c / ATCC BAA-1087): glnS (Q15TT6)
- Pseudoalteromonas translucida (strain TAC 125): glnS (Q3IGW8)
- Pseudomonas aeruginosa (strain ATCC 15692 / DSM 22644 / CIP 104116 / JCM 14847 / LMG 12228 / 1C / PRS 101 / PAO1): glnS (Q9I2U8)
- Pseudomonas aeruginosa (strain LESB58): glnS (B7VB85)
- Pseudomonas aeruginosa (strain UCBPP-PA14): glnS (Q02KT5)
- Pseudomonas putida (strain ATCC 47054 / DSM 6125 / CFBP 8728 / NCIMB 11950 / KT2440): glnS (Q88IU5)
- Pseudomonas syringae pv. tomato (strain ATCC BAA-871 / DC3000): glnS (Q87YQ1)
- Psychromonas ingrahamii (strain DSM 17664 / CCUG 51855 / 37): glnS (A1SS83)
- Ralstonia nicotianae (strain ATCC BAA-1114 / GMI1000) (Ralstonia solanacearum): glnS (Q8Y199)
- Ralstonia pickettii (strain 12J): glnS (B2U846)
- Rattus norvegicus (Rat): Qars1 (Q66H61)
- Rhodopirellula baltica (strain DSM 10527 / NCIMB 13988 / SH1): glnS (Q7UX42)
- Saccharomyces cerevisiae (strain ATCC 204508 / S288c) (Baker's yeast): GLN4 (P13188)
- Salmonella agona (strain SL483): glnS (B5EZC3)
- Salmonella arizonae (strain ATCC BAA-731 / CDC346-86 / RSK2980): glnS (A9MKA7)
- Salmonella choleraesuis (strain SC-B67): glnS (Q57RP8)
- Salmonella dublin (strain CT_02021853): glnS (B5FNC1)
- Salmonella enteritidis PT4 (strain P125109): glnS (B5QWD0)
- Salmonella gallinarum (strain 287/91 / NCTC 13346): glnS (B5R651)
- Salmonella heidelberg (strain SL476): glnS (B4TB84)
- Salmonella newport (strain SL254): glnS (B4SYN9)
- Salmonella paratyphi A (strain AKU_12601): glnS (B5BCC3)
- Salmonella paratyphi A (strain ATCC 9150 / SARB42): glnS (Q5PCH8)
- Salmonella paratyphi B (strain ATCC BAA-1250 / SPB7): glnS (A9MUG5)
- Salmonella paratyphi C (strain RKS4594): glnS (C0PWA7)
- Salmonella schwarzengrund (strain CVM19633): glnS (B4TQ00)
- Salmonella typhi: glnS (Q8Z8F8)
- Salmonella typhimurium (strain LT2 / SGSC1412 / ATCC 700720): glnS (Q8ZQX5)
- Schizosaccharomyces pombe (strain 972 / ATCC 24843) (Fission yeast): qrs1 (Q9Y7Y8)
- Serratia proteamaculans (strain 568): glnS (A8GB43)
- Shewanella oneidensis (strain ATCC 700550 / JCM 31522 / CIP 106686 / LMG 19005 / NCIMB 14063 / MR-1): glnS (Q8EG26)
- Shigella boydii serotype 18 (strain CDC 3083-94 / BS512): glnS (B2TU51)
- Shigella boydii serotype 4 (strain Sb227): glnS (Q324M4)
- Shigella dysenteriae serotype 1 (strain Sd197): glnS (Q32IQ0)
- Shigella flexneri: glnS (Q83LY4)
- Shigella flexneri serotype 5b (strain 8401): glnS (Q0T6S8)
- Shigella sonnei (strain Ss046): glnS (Q3Z4C0)
- Sodalis glossinidius (strain morsitans): glnS (Q2NUP0)
- Stutzerimonas stutzeri (strain A1501) (Pseudomonas stutzeri): glnS (A4VL72)
- Tolumonas auensis (strain DSM 9187 / NBRC 110442 / TA 4): glnS (C4L887)
- Vairimorpha ceranae (strain BRL01) (Microsporidian parasite) (Nosema ceranae): NCER_100619 (C4V819)
- Vibrio atlanticus (strain LGP32) (Vibrio splendidus (strain Mel32)): glnS (B7VIH6)
- Vibrio campbellii (strain ATCC BAA-1116): glnS (A7MT45)
- Vibrio cholerae serotype O1 (strain ATCC 39315 / El Tor Inaba N16961): glnS (Q9KTA6)
- Vibrio cholerae serotype O1 (strain ATCC 39541 / Classical Ogawa 395 / O395): glnS (A5F2T1)
- Vibrio cholerae serotype O1 (strain M66-2): glnS (C3LTP5)
- Vibrio parahaemolyticus serotype O3:K6 (strain RIMD 2210633): glnS (Q87RG4)
- Vibrio vulnificus (strain YJ016): glnS (Q7MMQ4)
- Xanthomonas campestris pv. campestris (strain 8004): glnS (Q4UR70)
- Xanthomonas campestris pv. campestris (strain ATCC 33913 / DSM 3586 / NCPPB 528 / LMG 568 / P 25): glnS (Q8PCB3)
- Xanthomonas citri pv. citri (strain 306): glnS (Q8PNZ5)
- Xanthomonas euvesicatoria pv. vesicatoria (strain 85-10) (Xanthomonas campestris pv. vesicatoria): glnS (Q3BX52)
- Xanthomonas oryzae pv. oryzae (strain KACC10331 / KXO85): glnS (Q5GWF4)
- Xanthomonas oryzae pv. oryzae (strain MAFF 311018): glnS (Q2NZL7)
- Xylella fastidiosa (strain 9a5c): glnS (Q9PDP1)
- Xylella fastidiosa (strain M12): glnS (B0U6D0)
- Xylella fastidiosa (strain Temecula1 / ATCC 700964): glnS (Q87DU6)
- Yersinia enterocolitica serotype O:8 / biotype 1B (strain NCTC 13174 / 8081): glnS (A1JQH0)
- Yersinia pestis: glnS (Q8ZDD9)
- Yersinia pestis (strain Pestoides F): glnS (A4TNX8)
- Yersinia pestis bv. Antiqua (strain Angola): glnS (A9R7G5)
- Yersinia pestis bv. Antiqua (strain Antiqua): glnS (Q1C540)
- Yersinia pestis bv. Antiqua (strain Nepal516): glnS (Q1CKN4)
- Yersinia pseudotuberculosis serotype I (strain IP32953): glnS (Q66DC5)
- Yersinia pseudotuberculosis serotype IB (strain PB1/+): glnS (B2K8A4)
- Yersinia pseudotuberculosis serotype O:1b (strain IP 31758): glnS (A7FKU1)
- Yersinia pseudotuberculosis serotype O:3 (strain YPIII): glnS (B1JG85)
